Thiamine diphosphate biosynthesis in Latilactobacillus sakei subsp. sakei (strain 23K) (Lactobacillus sakei subsp. sakei)

Class: Cofactor biosynthesis

Member: Probable tRNA sulfurtransferase, gene thiI (LCA_0847), UniProt Q38XD3, EC 2.8.1.4
  [ThiI sulfur-carrier protein]-S-sulfanyl-L-cysteine + a uridine in tRNA + 2 reduced [2Fe-2S]-[ferredoxin] + ATP + H(+) = [ThiI sulfur-carrier protein]-L-cysteine + a 4-thiouridine in tRNA + 2 oxidized [2Fe-2S]-[ferredoxin] + AMP + diphosphate [RHEA:24176]
  [ThiS sulfur-carrier protein]-C-terminal Gly-Gly-AMP + S-sulfanyl-L-cysteinyl-[cysteine desulfurase] + AH2 = [ThiS sulfur-carrier protein]-C-terminal-Gly-aminoethanethioate + L-cysteinyl-[cysteine desulfurase] + A + AMP + 2 H(+) [RHEA:43340]
  Location: Cytoplasm
  Function: Catalyzes the ATP-dependent transfer of a sulfur to tRNA to produce 4-thiouridine in position 8 of tRNAs, which functions as a near-UV photosensor. Also catalyzes the transfer of sulfur to the sulfur carrier protein ThiS, forming ThiS-thiocarboxylate. This is a step in the synthesis of thiazole, in the thiamine biosynthesis pathway. The sulfur is donated as persulfide by IscS.
  Evidence for the pathway: by sequence model

Sub-pathway: 4-methyl-5-(2-phosphoethyl)-thiazole from 5-(2-hydroxyethyl)-4-methylthiazole
Step 1 of 1: Hydroxyethylthiazole kinase, gene thiM (LCA_0059), UniProt Q38ZL9, EC 2.7.1.50
  5-(2-hydroxyethyl)-4-methylthiazole + ATP = 4-methyl-5-(2-phosphooxyethyl)-thiazole + ADP + H(+) [RHEA:24212]
  Cofactors: Mg(2+)
  Function: Catalyzes the phosphorylation of the hydroxyl group of 4-methyl-5-beta-hydroxyethylthiazole (THZ).
  Evidence for the pathway: by sequence model

Sub-pathway: thiamine phosphate from 4-amino-2-methyl-5-diphosphomethylpyrimidine and 4-methyl-5-(2-phosphoethyl)-thiazole
Step 1 of 1: Thiamine-phosphate synthase, gene thiE (LCA_0057), UniProt Q38ZM1, EC 2.5.1.3
  2-[(2R,5Z)-2-carboxy-4-methylthiazol-5(2H)-ylidene]ethyl phosphate + 4-amino-2-methyl-5-(diphosphooxymethyl)pyrimidine + 2 H(+) = thiamine phosphate + CO2 + diphosphate [RHEA:47844]
  2-(2-carboxy-4-methylthiazol-5-yl)ethyl phosphate + 4-amino-2-methyl-5-(diphosphooxymethyl)pyrimidine + 2 H(+) = thiamine phosphate + CO2 + diphosphate [RHEA:47848]
  4-methyl-5-(2-phosphooxyethyl)-thiazole + 4-amino-2-methyl-5-(diphosphooxymethyl)pyrimidine + H(+) = thiamine phosphate + diphosphate [RHEA:22328]
  Cofactors: Mg(2+)
  Evidence for the pathway: by sequence model
